wwp-1 (E3 ubiquitin-protein ligase wwp-1)
Caenorhabditis elegans, UbiBrowser, known E3 ligase substrates

E3 family: HECT

Substrates (2):
- ama-1 (DNA-directed RNA polymerase II subunit RPB1): PMID 22199232
- zip-3 (Transcription factor zip-3): Mitochondrial UPR repression during; PMID 30850535
